Carbohydrates (cpd29189) in ModelSEED biochemistry

Formed in:
- Carbohydrates [outside] <=> Carbohydrates [inside] (rxn28565)
- H2O [inside] + ATP [inside] + Carbohydrates [outside] => ADP [inside] + Phosphate [inside] + H+ [inside] + Carbohydrates [inside] (rxn29738)
- H+ [outside] + Carbohydrates [outside] <=> H+ [inside] + Carbohydrates [inside] (rxn29790)
- 0.146 Sucrose + 0.111 D-Fructose + 0.067 D-Ribose + 0.055 Galactose + 0.055 D-Mannose + 0.086 UDPgalacturonate + 0.278 alpha-D-Glucose + 2.33 Hemicellulose <=> Carbohydrates (rxn31587)